Pathway: peptidoglycan biosynthesis
Organism: Francisella tularensis subsp. tularensis (strain SCHU S4 / Schu 4)

Class: Cell wall biogenesis

Member: D-alanine--D-alanine ligase, gene ddl (FTT_0185), UniProt Q5NI96, EC 6.3.2.4
  2 D-alanine + ATP = D-alanyl-D-alanine + ADP + phosphate + H(+) [RHEA:11224]
  Cofactors: Mg(2+), Mn(2+)
  Location: Cytoplasm
  Evidence for the pathway: by sequence model
Member: Phospho-N-acetylmuramoyl-pentapeptide-transferase, gene mraY (FTT_0450), UniProt Q5NHK4, EC 2.7.8.13
  UDP-N-acetyl-alpha-D-muramoyl-L-alanyl-gamma-D-glutamyl-meso-2,6-diaminopimeloyl-D-alanyl-D-alanine + di-trans,octa-cis-undecaprenyl phosphate = di-trans,octa-cis-undecaprenyl diphospho-N-acetyl-alpha-D-muramoyl-L-alanyl-D-glutamyl-meso-2,6-diaminopimeloyl-D-alanyl-D-alanine + UMP [RHEA:28386]
  Cofactors: Mg(2+)
  Location: Cell inner membrane; Multi-pass membrane protein
  Evidence for the pathway: by sequence model
Member: UDP-N-acetylenolpyruvoylglucosamine reductase, gene murB (FTT_1304c), UniProt Q5NFD4, EC 1.3.1.98
  UDP-N-acetyl-alpha-D-muramate + NADP(+) = UDP-N-acetyl-3-O-(1-carboxyvinyl)-alpha-D-glucosamine + NADPH + H(+) [RHEA:12248]
  Cofactors: FAD
  Location: Cytoplasm
  Function: Cell wall formation.
  Evidence for the pathway: by sequence model
Member: UDP-N-acetylmuramate--L-alanine ligase, gene murC (FTT_0239), UniProt Q5NI50, EC 6.3.2.8
  UDP-N-acetyl-alpha-D-muramate + L-alanine + ATP = UDP-N-acetyl-alpha-D-muramoyl-L-alanine + ADP + phosphate + H(+) [RHEA:23372]
  Location: Cytoplasm
  Evidence for the pathway: by sequence model
Member: UDP-N-acetylmuramoylalanine--D-glutamate ligase, gene murD (FTT_0451), UniProt Q5NHK3, EC 6.3.2.9
  UDP-N-acetyl-alpha-D-muramoyl-L-alanine + D-glutamate + ATP = UDP-N-acetyl-alpha-D-muramoyl-L-alanyl-D-glutamate + ADP + phosphate + H(+) [RHEA:16429]
  Location: Cytoplasm
  Evidence for the pathway: by sequence model
Member: UDP-N-acetylglucosamine--N-acetylmuramyl-(pentapeptide) pyrophosphoryl-undecaprenol N-acetylglucosamine transferase, gene murG (FTT_0811c), UniProt Q5NGM4, EC 2.4.1.227
  di-trans,octa-cis-undecaprenyl diphospho-N-acetyl-alpha-D-muramoyl-L-alanyl-D-glutamyl-meso-2,6-diaminopimeloyl-D-alanyl-D-alanine + UDP-N-acetyl-alpha-D-glucosamine = di-trans,octa-cis-undecaprenyl diphospho-[N-acetyl-alpha-D-glucosaminyl-(1->4)]-N-acetyl-alpha-D-muramoyl-L-alanyl-D-glutamyl-meso-2,6-diaminopimeloyl-D-alanyl-D-alanine + UDP + H(+) [RHEA:31227]
  Location: Cell inner membrane; Peripheral membrane protein; Cytoplasmic side
  Evidence for the pathway: by sequence model
